Vitex agnus-castus fruit extract Drug Metabolism (SMP0129151)

Organism: Homo sapiens
Category: Metabolite Pathway / Metabolic

Compounds and other labels in the diagram
Amino acids; Protein